Organism: Saccharomyces cerevisiae S288c
Source: YEASTRACT+
Targets: 137 genes: 0 with DNA binding evidence, 137 with expression evidence, 0 with both
Sign: positive means that the factor raises the gene's expression

Microarray analysis - WT vs TF Deletion (indirect evidence; Reimand 2010, PMID 20385592). Strain BY4741; S288C; R1158. Condition: Standard YPD conditions Dataset ewxtracted from The Longhorn Array Database (LAD). Transcription factor gene deletion. Genes negatively regulated (30):
PHO5, PHO89, AGP1, ADH7, CYK3, PHM6, YDR355C, PHO8, AQY3, RPN14, ADE6, CAF130, SPL2, PHO12, YSR3, YLR232W, PEX30, ATG33, YLR416C, ARG80, YNL046W, YNL034W, LDS2, APC5, GYP5,
MEP3, YAT1, PHO11, YBR013C, YCL074W

RNA-seq - wt vs TF mutant (indirect evidence; Jin 2014, PMID 24881874). Strain S288c. Condition: YPD. Genes negatively regulated (11):
ATG14, ATG1, ATG7, ATG36, ATG26, ATG33, ATG4, ATG34, ATG19, ATG29, ATG8

Western blot - wt vs TF mutant (indirect evidence; Jin 2014, PMID 24881874). Strain S288c. Condition: Nitrogen starvation. Genes negatively regulated (1):
ATG9

Microarray analysis - WT vs TF Deletion (indirect evidence; Reimand 2010, PMID 20385592). Strain BY4741; S288C; R1158. Condition: Standard YPD conditions Dataset ewxtracted from The Longhorn Array Database (LAD). Transcription factor gene deletion. Genes positively regulated (96):
OPY1, TYR1, GPX2, RVS161, YCR050C, PRM7, DAS2, BMH2, UME6, RAD23, SMB1, ROK1, NSA1, LCL3, YGR127W, NSR1, RBG2, MRPL9, PAU12, SBP1, AIM17, YCK1, CRP1, BNA1, HUL4,
MOG1, MRP8, CMC1, CYT2, MLO50, SIC1, ARP6, ICT1, REX3, ASP3-1, YLR156W, ASP3-2, ASP3-3, YLR159W, ASP3-4, YLR161W, TOS4, YLR225C, BUR2, GPN3, MAP1, LCB5, VAC14, ERO1, SOK2,
MSN2, MCM1, YMR090W, LAF1, RRB1, TIF34, DDR48, YMR173W-A, HOR7, GFD1, HAS1, PDR17, RPA49, YNL234W, CSL4, RHO5, YGP1, RAS2, FKH2, SEC12, YNR065C, REX4, TSR4, UTP23, CYC2,
TMC1, CDC21, SER1, MCA1, YTM1, GNT1, YRF1-7, DIM1, CUB1, PUS1, OXR1, PRM4, ELP3, TIM50, KTR6, SWI1, LSP1, TAH18, RBG1, HMT1, MTR4

Regulon: PHO23 regulon
Systematic name: YNL097C
Product: Pho23p
